3PG transport in Acinetobacter baumannii ATCC 19606 = CIP 70.34 = JCM 6841
Subsystem of Curated model of A. baumannii ATCC 19606 (BioModels MODEL2406250008), a genome-scale metabolic model of Acinetobacter baumannii ATCC 19606 = CIP 70.34 = JCM 6841. It holds 1 reaction.

1. 3-Phosphoglycerate ABC transporter (R773)
   External 3-Phospho-D-glycerate [extracellular] + ATP [cytoplasm] → 3-Phospho-D-glycerate [cytoplasm] + ADP [cytoplasm] + Orthophosphate [cytoplasm]